EC 2.7.11.12: cGMP-dependent protein kinase (BRENDA) (part 2 of 6)

He, B.; Weber, G.F. Phosphorylation of NF-kappaB proteins by cyclic GMP-dependent kinase. A noncanonical pathway to NF-kappaB activation (2003), Eur. J. Biochem., 270, 2174-2185.
Organisms: Bos taurus, Mus musculus
Protein: isozyme PKGIalpha [Bos taurus]; BALB/c mice, isozyme PKGIalpha [Mus musculus]
Substrates and products: ATP + EKRKRTYETF -> ADP + phosphorylated EKRKRTYETF (p65-derived synthetic peptide substrate) [Mus musculus]; ATP + Kemptide -> ADP + phosphorylated Kemptide (i.e. LRRASLG; product: i.e. LRRA-phosphoserine-LG) [Mus musculus, Bos taurus]; ATP + MQLRRPSDRE -> ADP + phosphorylated MQLRRPSDRE (p65-derived synthetic peptide substrate) [Mus musculus]; ATP + NF-kappaB -> ADP + phosphorylated NF-kappaB (recombinant human NF-kappaB p49 and p50 expressed in 293T cells) [Mus musculus, Bos taurus]; ATP + p65 -> ADP + phosphorylated p65 (activity with recombinant wild-type p65 and mutants T305A and S276A) [Mus musculus]
Cofactors: ATP [Mus musculus, Bos taurus]
Metals and ions: Mg2+ [Mus musculus, Bos taurus]
Inhibitors (-): Rp-8-pCPT-cGMPS [Bos taurus]
Source tissue: commercial preparation (native purified from lung or recombinant) [Bos taurus]; kidney [Mus musculus]; lung [Bos taurus]
pH optimum: 6.9 (assay at, substrate Kemptide) [Mus musculus, Bos taurus]; 7.5 (assay at, substrate NF-kappaB) [Mus musculus, Bos taurus]
Temperature optimum: 22 °C (assay at room temperature) [Mus musculus, Bos taurus]
Cloning: DNA sequence determination of isozyme PKGIalpha, functional co-expression of His-tagged enzyme in 293T cells with human NF-kappaB p49 and p50, NF-kappaB activates PKG, which increases 5fold transactivation activity of p65 from consensus sites but not from a nonconsensus NF-kappaB reporter [Mus musculus]
Names used: cyclic GMP-dependent kinase [Mus musculus, Bos taurus]; PKG [Mus musculus, Bos taurus]

Baker, D.A.; Deng, W. Cyclic GMP-dependent protein kinases in protozoa (2005), Front. Biosci., 10, 1229-1238.
Organisms: Apis mellifera, Aplysia californica, Caenorhabditis elegans, Chlamydomonas reinhardtii, Plasmodium falciparum, Plasmodium yoelii, Tetrahymena sp., Bos taurus, Homo sapiens, Cryptosporidium parvum, Drosophila melanogaster, Eimeria maxima, Eimeria tenella, Hydra oligactis, Paramecium tetraurelia, Toxoplasma gondii
Protein: Q8SSX4 (gene amfor) [Apis mellifera]; isozyme PKG-Ialpha [Bos taurus, Homo sapiens]; CPATCC_003876 (Q8MMZ6) [Cryptosporidium parvum]; for (P32023) [Drosophila melanogaster]; Q8MMZ5 [Eimeria maxima]; PKG (Q8MMZ8) (single gene encoded enzyme) [Eimeria tenella]; hyGK (O17474) [Hydra oligactis]; pkg-2 (Q869J9), pkg-1 (Q869K0) (pkg-2 (Q869J9): gene PKG-2; pkg-1 (Q869K0): gene PKG-1) [Paramecium tetraurelia]; PKG (Q8MMP4) [Toxoplasma gondii]
Natural substrates and products: the enzyme is involved in age-dependent behavioural change from nurse to a foraging way of life by increased gene amfor expression [Apis mellifera]; the enzyme is involved in cGMP-dependent male gametogenesis, i.e. exflagellation, together with Ca2+ release [Plasmodium falciparum, Paramecium tetraurelia]; the enzyme is involved in gliding motility and cell invasion [Eimeria tenella, Toxoplasma gondii]; the enzyme is involved in locomotion behaviour of the larvae in presence of food, so-called rover and sitter gene ecoding an isozyme termed forager, overview [Drosophila melanogaster]
Activators (+): 8-NBD-cGMP (i.e. 8-[[2-[(7-nitro-4-benzofurazanyl)amino]ethyl]thio]guanosine-3',5'-cyclic monophosphate, poor, non-cooperative binding) [Eimeria tenella]; cGMP [Chlamydomonas reinhardtii, Homo sapiens, Bos taurus, Aplysia californica, Caenorhabditis elegans, Tetrahymena sp., Plasmodium yoelii, Drosophila melanogaster, Cryptosporidium parvum, Eimeria maxima, Hydra oligactis, Apis mellifera, Paramecium tetraurelia]; cGMP (binding site analysis, positive cooperativity at low concentration) [Plasmodium falciparum, Paramecium tetraurelia]; cGMP (highly activating, binding site analysis) [Toxoplasma gondii]; cGMP (highly activating, binding site analysis, cooperative binding) [Eimeria tenella]
Inhibitors (-): 4-[2-(fluorophenyl)-5-(1-methylpiperidine-4-yl)-1H-pyrrol-3-yl]pyridine (inhibitor of apicomplexan parasite enzyme, IC50 is 1 nM for the enzyme of Eimeria tenella, mechanism) [Eimeria tenella]; 4-[2-(fluorophenyl)-5-(1-methylpiperidine-4-yl)-1H-pyrrol-3-yl]pyridine (inhibitor of apicomplexan parasite enzyme, mechanism) [Toxoplasma gondii]; KT5926 [Eimeria tenella, Toxoplasma gondii]; the enzyme possesses an N-terminal autoinhibitory sequence [Apis mellifera, Aplysia californica, Bos taurus, Caenorhabditis elegans, Chlamydomonas reinhardtii, Cryptosporidium parvum, Drosophila melanogaster, Eimeria maxima, Homo sapiens, Hydra oligactis, Plasmodium yoelii, Tetrahymena sp., Toxoplasma gondii]; the enzyme possesses an N-terminal autoinhibitory sequence ERKVQKAIKQQE [Eimeria tenella]; the enzyme possesses an N-terminal autoinhibitory sequence; the enzyme possesses an N-terminal autoinhibitory sequence ERNKKKAIFSND [Paramecium tetraurelia]; the enzyme possesses an N-terminal autoinhibitory sequence ERNKKKAIFSND [Plasmodium falciparum]; staurosporine [Eimeria tenella, Toxoplasma gondii]
IC50: 0.000001 mM for 4-[2-(fluorophenyl)-5-(1-methylpiperidine-4-yl)-1H-pyrrol-3-yl]pyridine (inhibitor of apicomplexan parasite enzyme, IC50 is 1 nM for the enzyme of Eimeria tenella, mechanism) [Eimeria tenella]
Specific activity: the enzyme shows low basal activity [Eimeria tenella, Toxoplasma gondii]
Source tissue: sporozoite [Eimeria tenella]; tachyzoite [Toxoplasma gondii]
Post-translational modification: phosphoprotein (autophosphorylation) [Chlamydomonas reinhardtii, Aplysia californica, Caenorhabditis elegans, Tetrahymena sp., Plasmodium yoelii, Drosophila melanogaster, Eimeria tenella, Cryptosporidium parvum, Toxoplasma gondii, Eimeria maxima, Hydra oligactis, Apis mellifera, Paramecium tetraurelia]; phosphoprotein (autophosphorylation of isozymes at a Thr in the catalytic domain is essential, phosphorylation sites, also for other kinases, overview) [Homo sapiens, Bos taurus]; phosphoprotein (autophosphorylation of isozymes, phosphorylation sites, also for other kinases, overview) [Plasmodium falciparum, Paramecium tetraurelia]
Subunits: monomer (1 * 113000-125000, functional enzyme, SDS-PAGE) [Eimeria tenella]; domain structure [Chlamydomonas reinhardtii, Aplysia californica, Caenorhabditis elegans, Plasmodium falciparum, Plasmodium yoelii, Drosophila melanogaster, Paramecium tetraurelia, Eimeria tenella, Cryptosporidium parvum, Toxoplasma gondii, Eimeria maxima, Hydra oligactis, Apis mellifera]
Molecular weight: 113000-125000 Da (gel filtration) [Eimeria tenella]
Cloning: expression of tagged enzyme in Escherichia coli, mutational analaysis, phylogenetic analysis [Plasmodium falciparum, Paramecium tetraurelia]; phylogenetic analysis [Chlamydomonas reinhardtii, Aplysia californica, Caenorhabditis elegans, Plasmodium yoelii, Drosophila melanogaster, Cryptosporidium parvum, Toxoplasma gondii, Eimeria maxima, Hydra oligactis, Apis mellifera]; phylogenetic analysis, expression in Toxoplasma gondii [Eimeria tenella]
Application: drug development (enzyme is a target for drug development) [Eimeria tenella, Toxoplasma gondii]
Names used: PKG [Chlamydomonas reinhardtii, Homo sapiens, Bos taurus, Aplysia californica, Caenorhabditis elegans, Plasmodium falciparum, Tetrahymena sp., Plasmodium yoelii, Drosophila melanogaster, Paramecium tetraurelia, Eimeria tenella, Cryptosporidium parvum, Toxoplasma gondii, Eimeria maxima, Hydra oligactis, Apis mellifera]

Vaandrager, A.B.; Hogema, B.M.; de Jonge, H.R. Molecular properties and biological functions of cGMP-dependent protein kinase II (2005), Front. Biosci., 10, 2150-2164.
Organisms: Mammalia
Protein: 2 genes encoding isozymes cGK I and cGK II, respectively
Natural substrates and products: isozymes cGK I and cGK II are functionally distinct, isozyme cGK II is involved in regulation of electrolyte and water secretion by epithelial tissues in response to luminocrinic hormones guanylin and uroguanylin and in the secretory diarrhea provoked by heat-stable enterotoxins, isozyme cGK II also plays a role in the regulation of endochondral ossification by C-type natriuretic peptide, in renin secretion by the kidney, aldosterone secretion by the adrenal, and adjustment of the biological clock
Activators (+): cGMP (cGK I and cGK II contain a high and a low affinity binding site for cGMP with opposite orientation in cGK II compared to cGK I); isozymes cGK I and cGK II exhibit different affinity for cGMP analogues, overview
Inhibitors (-): cGK II contains an autoinhibitory region
Localisation: membrane (isozyme cGK II bound by a myristoyl moiety)
Source tissue: brain (isozyme cGK II); intestine (isozyme cGK II); kidney (isozyme cGK II); isozymes cGK I and cGK II show different tissue distribution and expression patterns
Subunits: domain structure of cGK II compared to the structure of cGK Ialpha and beta, cGK II is composed of an N-terminal regulatory domain, a dimerization, an autoinhibitory region, two cGMP-binding domains, and a C-terminal catalytic domain
Names used: cGK I; cGK II; cGMP-dependent protein kinase I; cGMP-dependent protein kinase II; type I cGMP-dependent protein kinase; Type II cGMP-dependent protein kinase

Koeppen, M.; Feil, R.; Siegl, D.; Feil, S.; Hofmann, F.; Pohl, U.; de Wit, C. cGMP-dependent protein kinase mediates NO- but not acetylcholine-induced dilations in resistance vessels in vivo (2004), Hypertension, 44, 952-955.
Organisms: Mus musculus
Protein: wild-type, NO synthase-deficient C57BL/6 mice, and cGKI-deficient 129/Sv mice
Natural substrates and products: the enzyme mediates NO- but not acetylcholine-induced dilations in resistance vessels in vivo
Activators (+): cGMP (dependent on); NO, from NO donor sodium nitroprusside, induces cGMP production and thus increases enzyme activity
Source tissue: arteriole; blood vessel
Names used: cGKI; cGMP-dependent protein kinase I

Wiersma, H.I.; Galuska, S.E.; Tomley, F.M.; Sibley, L.D.; Liberator, P.A.; Donald, R.G. A role for coccidian cGMP-dependent protein kinase in motility and invasion (2004), Int. J. Parasitol., 34, 369-380.
Organisms: Eimeria tenella, Toxoplasma gondii
Protein: propagated in MDBK cells [Eimeria tenella, Toxoplasma gondii]
Natural substrates and products: the enzyme is involved in coccidian parasite motility and invasion and is important in host-parasite interaction [Eimeria tenella, Toxoplasma gondii]
Inhibitors (-): 4-[2-(4-fluorophenyl)-5-(1-methylpiperidine-4-yl)-1H-pyrrol-3-yl]pyridine (inhibits downstream of calcium-dependent events, inhibition is not reversible by calcium ionophores or ethanol, inhibits uracil uptake, blocks the attachment of the sporozoite to the host cells and inhibits parasite invasion and gliding motility, inhibits the secretion of micronemal adhesins MIC1 and MIC2 by the parasite, no inhibition of mutants T770M and T770Q) [Eimeria tenella]; 4-[2-(4-fluorophenyl)-5-(1-methylpiperidine-4-yl)-1H-pyrrol-3-yl]pyridine (inhibits downstream of calcium-dependent events, inhibition is not reversible by calcium ionophores or ethanol, inhibits uracil uptake, blocks the attachment of the tachyzoite to the host cells and inhibits parasite invasion and gliding motility, inhibits the secretion of micronemal adhesin MIC2 by the parasite, no inhibition of mutants T761M and T761Q) [Toxoplasma gondii]
Source tissue: sporozoite [Eimeria tenella]; tachyzoite [Toxoplasma gondii]
Variants: constructed PKG-knockout mutant parasite strains are refractory to to inhibitor pyrrole 4-[2-(4-fluorophenyl)-5-(1-methylpiperidine-4-yl)-1H-pyrrol-3-yl]pyridine with reduced sensitivity, complementation by expression of Eimeria tenella PKG [Toxoplasma gondii]; constructed PKG-knockout mutant parasite strains are refractory to to inhibitor pyrrole 4-[2-(4-fluorophenyl)-5-(1-methylpiperidine-4-yl)-1H-pyrrol-3-yl]pyridine with reduced sensitivity, complementation by expression of Toxoplasma gondii PKG [Eimeria tenella]; T761M (site-directed mutagenesis, mutant enzyme is not inhibited by pyrrole 4-[2-(4-fluorophenyl)-5-(1-methylpiperidine-4-yl)-1H-pyrrol-3-yl]pyridine) [Toxoplasma gondii]; T761Q (site-directed mutagenesis, mutant enzyme is not inhibited by pyrrole 4-[2-(4-fluorophenyl)-5-(1-methylpiperidine-4-yl)-1H-pyrrol-3-yl]pyridine) [Toxoplasma gondii]; T770M (site-directed mutagenesis, mutant enzyme is not inhibited by pyrrole 4-[2-(4-fluorophenyl)-5-(1-methylpiperidine-4-yl)-1H-pyrrol-3-yl]pyridine) [Eimeria tenella]; T770Q (site-directed mutagenesis, mutant enzyme is not inhibited by pyrrole 4-[2-(4-fluorophenyl)-5-(1-methylpiperidine-4-yl)-1H-pyrrol-3-yl]pyridine) [Eimeria tenella]
Application: pharmacology (the enzyme is a target for coccidiostat pyrrole 4-[2-(4-fluorophenyl)-5-(1-methylpiperidine-4-yl)-1H-pyrrol-3-yl]pyridine) [Eimeria tenella, Toxoplasma gondii]
Names used: PKG [Eimeria tenella, Toxoplasma gondii]

Vaandrager, A.B.; Hogema, B.M.; Edixhoven, M.; van den Burg, C.M.; Bot, A.G.; Klatt, P.; Ruth, P.; Hofmann, F.; Van Damme, J.; Vandekerckhove, J.; de Jonge, H.R. Autophosphorylation of cGMP-dependent protein kinase type II (2003), J. Biol. Chem., 278, 28651-28658.
Organisms: Homo sapiens, Mus musculus, Rattus norvegicus
Natural substrates and products: the enzyme performs autophosphorylation at serines 110, 114, 117, 126, and 445 and at Thr109 in vitro and in vivo [Mus musculus, Homo sapiens, Rattus norvegicus]
Cofactors: ATP [Mus musculus, Homo sapiens, Rattus norvegicus]
Metals and ions: Mg2+ [Mus musculus, Homo sapiens, Rattus norvegicus]
Activators (+): cGMP (activates native and recombinant enzyme) [Mus musculus, Homo sapiens]; cGMP (activates native and recombinant enzyme, the activation of recombinant cGKII is reduced because the enzyme already partially phosphorylated) [Rattus norvegicus]
Source tissue: epithelium (intestinal) [Mus musculus, Homo sapiens, Rattus norvegicus]; intestine (epithelium) [Mus musculus, Homo sapiens, Rattus norvegicus]
Post-translational modification: phosphoprotein (the enzyme performs autophosphorylation at serines 110, 114, 117, 126, and 445 and at Thr109, phosphorylation at Ser110 and Ser97 of the recombinant enzyme expressed in Sf9 insect cells, phosphorylation site mapping) [Mus musculus, Homo sapiens, Rattus norvegicus]
Variants: S110A/S114A/S445A (site-directed mutagenesis, the mutant shows 60% reduced autophosphorylation activity compared to the wild-type GKII) [Rattus norvegicus]
pH optimum: 7.4 (assay at) [Mus musculus, Homo sapiens, Rattus norvegicus]
Temperature optimum: 30 °C (assay at) [Mus musculus, Homo sapiens, Rattus norvegicus]
Cloning: expression of His-tagged cGKII in Spodoptera frugiperda Sf9 cells using the baculovirus infection system [Mus musculus, Homo sapiens]; expression of wild-type and mutant cGKIIs in COS-1 cells [Rattus norvegicus]
Purification: recombinant His-tagged cGKII from Sf9 cells by nikel affinity chromatography [Mus musculus, Homo sapiens]
Names used: cGK II [Mus musculus, Homo sapiens, Rattus norvegicus]; cGMP-dependent protein kinase type II [Mus musculus, Homo sapiens, Rattus norvegicus]

Gambaryan, S.; Butt, E.; Marcus, K.; Glazova, M.; Palmetshofer, A.; Guillon, G.; Smolenski, A. cGMP-dependent protein kinase type II regulates basal level of aldosterone production by zona glomerulosa cells without increasing expression of the steroidogenic acute regulatory protein gene (2003), J. Biol. Chem., 278, 29640-29648.
Organisms: Rattus norvegicus
Protein: male sprague-dawley rats
Natural substrates and products: PKGII regulates basal level of aldosterone production by zona glomerulosa cells without increasing expression of the steroidogenic acute regulatory protein gene
Substrates and products: ATP + steroidogenic acute regulatory protein -> ADP + phosphorylated steroidogenic acute regulatory protein (i.e. StAR, recombinant GST-tagged substrate expressed in HEK-293 cells, phosphorylation in vitro at Ser55, Ser56, and Ser99)
Cofactors: ATP
Activators (+): 8-pCPT-CGMP (i.e. 8-(4-chlorophenylthio)guanosine 3',5'-cyclic monophosphate); cGMP
Inhibitors (-): PKGII inhibition inhibits aldosterone production; Rp-8-p-CPT-cGMP (i.e. Rp-8-(4-chlorophenylthio)guanosine 3',5'-cyclic monophosphate)
Source tissue: adrenal gland (cortex, PKGI); blood vessel (PKGI); zona glomerulosa (adrenal, PKGI, expression of PKGII is restricted to adrenal zona glomerulosa cells)
Variants: K482A (site-directed mutagenesis, transfection of the catalytically inactive PKGII mutant inhibits aldosterone production in zona glomerulosa cells)
Names used: cGMP-dependent protein kinase type II; PKG II

Richie-Jannetta, R.; Francis, S.H.; Corbin, J.D. Dimerization of cGMP-dependent protein kinase Ibeta is mediated by an extensive amino-terminal leucine zipper motif, and dimerization modulates enzyme function (2003), J. Biol. Chem., 278, 50070-50079.
Organisms: Homo sapiens
Protein: females
Substrates and products: ATP + RKRSRAE -> ADP + RKRS(P)RAE (commercial synthetic peptide substrate)
Cofactors: ATP
Metals and ions: Mg2+
Activators (+): cGMP
KM: kinetics and dissociation constants of cGMP; 0.0104 mM for ATP (pH 7.4, 30°C, recombinant PKG Ibeta deletion mutant DELTA1-52); 0.0133 mM for ATP (pH 7.4, 30°C, recombinant wild-type PKG Ibeta); 0.0139 mM for ATP (pH 7.4, 30°C, recombinant PKG Ibeta leucine zipper mutant); 0.0263 mM for RKRSRAE (pH 7.4, 30°C, recombinant PKG Ibeta deletion mutant DELTA1-52); 0.0304 mM for RKRSRAE (pH 7.4, 30°C, recombinant wild-type PKG Ibeta); 0.0313 mM for RKRSRAE (pH 7.4, 30°C, recombinant PKG Ibeta leucine zipper mutant)
Source tissue: placenta
Variants: I24A (site-directed mutagenesis, unaltered dimerization and molecular weight compared to the wild-type enzyme); L17A (site-directed mutagenesis, unaltered dimerization and molecular weight compared to the wild-type enzyme); L17A/I24A (site-directed mutagenesis, altered dimerization and molecular weight compared to the wild-type enzyme); L17A/I24A/L31A/I38A/L45A/I52A (site-directed mutagenesis, altered dimerization and molecular weight compared to the wild-type enzyme); L31A/I38A (site-directed mutagenesis, unaltered dimerization and molecular weight compared to the wild-type enzyme); L31A/I38A/L45A/I52A (site-directed mutagenesis, altered dimerization and molecular weight compared to the wild-type enzyme); L3A/L10A (site-directed mutagenesis, altered dimerization and molecular weight compared to the wild-type enzyme); L3A/L10A/L17A/I24A (site-directed mutagenesis, altered dimerization and molecular weight compared to the wild-type enzyme); L3A/L10A/L45A/I52A (site-directed mutagenesis, altered dimerization and molecular weight compared to the wild-type enzyme); construction of a PKG Ibeta leucine zipper mutant, and of the deletion mutant DELTA1-52 lacking the N-terminal part, mutants show slightly altered properties, overview
Subunits: dimer (dimerization of PKG Ibeta via the N-terminal dimerization domain containing an extensive leucine zipper motif modifying enzyme activity); analysis of the leucine zipper motif within the N-terminal dimerization domain, overview
Molecular weight: 76000 Da (recombinant deletion mutant DELTA1-52, monomeric form, sedimentation equilibrium analysis); 86000 Da (recombinant PKG Ibeta mutant L17A/I24A, monomeric form at 0.95 nM concentration, sedimentation equilibrium analysis); 88000 Da (recombinant PKG Ibeta mutant L31A/I38A, monomeric form at 0.95 nM concentration, sedimentation equilibrium analysis); 89000 Da (recombinant PKG Ibeta mutant L3A/L10A/L45A/I52A, monomeric form, sedimentation equilibrium analysis); 92000 Da (recombinant PKG Ibeta mutant L31A/I38A/L45A/I52A, monomeric form, sedimentation equilibrium analysis); 96000 Da (recombinant PKG Ibeta mutant L3A/L10A/L17A/I24A, monomeric form, sedimentation equilibrium analysis); 98000 Da (recombinant PKG Ibeta leucine zipper mutant, monomeric form, sedimentation equilibrium analysis); 120000 Da (recombinant PKG Ibeta mutant L17A/I24A, dimeric form at 51 nM concentration, sedimentation equilibrium analysis); 140000 Da (recombinant PKG Ibeta mutant L31A/I38A, dimeric form at 51 nM concentration, sedimentation equilibrium analysis); 170000 Da (recombinant PKG Ibeta mutants L3A/L10A, L17A, and I24A, dimeric forms, sedimentation equilibrium analysis); 180000 Da (recombinant wild-type PKG Ibeta, dimeric form, sedimentation equilibrium analysis)
pH optimum: 7.4 (assay at)
Temperature optimum: 30 °C (assay at)
Cloning: placental PKG Ibeta, expression of wild-type and mutant enzymes in Escherichia coli and in Spodoptera frugiperda Sf9 cells using the baculovirus infection system
Purification: recombinant wild-type and mutant PKG Ibeta from Sf9 insect cells by 8-amino-hexylamino-cAMP affinity chromatography and gel filtration
Names used: cGKIbeta; cGMP-dependent protein kinase Ibeta; PKG Ibeta

Andoh, T.; Chiueh, C.C.; Chock, P.B. Cyclic GMP-dependent protein kinase regulates the expression of thioredoxin and thioredoxin peroxidase-1 during hormesis in response to oxidative stress-induced apoptosis (2003), J. Biol. Chem., 278, 885-890.
Organisms: Homo sapiens
Natural substrates and products: through its c-Myc-, AP-1- and PEA3-binding motifs the enzyme regulates the expression of thioredoxin and thioredoxin peroxidase-1 during hormesis in response to oxidative stress-induced apoptosis, the enzyme is involved in cell protection against apoptosis and lipid oxidation
Activators (+): 8-Br-cGMP; cGMP (dependent on); NO induces the enzyme via increased cGMP production
Inhibitors (-): 6-anilino-5,8-quinolinedione; 7-nitroindazole; Rp-8-pCPT-cGMPS (PKG inhibitor)
Source tissue: SH-SY5Y cell (neuroblastoma cell line)
Names used: cyclic GMP-dependent protein kinase

MacPherson, M.R.; Lohmann, S.M.; Davies, S.A. Analysis of Drosophila cGMP-dependent protein kinases and assessment of their in vivo roles by targeted expression in a renal transporting epithelium (2004), J. Biol. Chem., 279, 40026-40034.
Organisms: Drosophila melanogaster
Protein: gene dg2 or for encoding two enzyme forms DG2P1 and DG2P2, and gene dg1 encoding enzyme form DG1
Natural substrates and products: DG2P1 and DG2P2 are involved in behaviour and epithelial transport
Substrates and products: ATP + histone -> ADP + phosphorylated histone (DG1); ATP + RKRSRAE -> ADP + RKRS(P)RAE (cGK-specific peptide substrate)
Cofactors: ATP
Metals and ions: Mg2+ (required by DG2P1 and DG2P2, and DG1)
Activators (+): cGMP (stimulates DG2P1 and DG2P2, and DG1, the latter maximally at 20 mM)
Inhibitors (-): Rp-8-pCPT-cGMP (i.e. 8-(4-chlorophenylthio)guanosine-3',5'-cyclic monophosphorothionate Rp isomer, inhibits DG2P1 and DG2P2 at 0.01 and 0.1 mM, respectively)
Localisation: cytosol (DG1); plasma membrane (DG2P1 and DG2P2)
Source tissue: epithelium; head (of the fly); malpighian tubule; SCHNEIDER-2 cell
Post-translational modification: phosphoprotein (autophosphorylation by DG1)
Variants: construction of transgenic flies by targeted expression of DG2P1 and DG2P2, and DG1 in malpigian tubule using the UAS/GAL4 system, differential localization of all 3 enzyme forms in transgenic flies, phenotypes, overview
Subunits: x * 65000, recombinant DG1, SDS-PAGE, x * 84000, recombinant DG2P1 and DG2P2, SDS-PAGE
Molecular weight: 65000 Da (x * 65000, recombinant DG1, SDS-PAGE, x * 84000, recombinant DG2P1 and DG2P2, SDS-PAGE); 84000 Da (x * 65000, recombinant DG1, SDS-PAGE, x * 84000, recombinant DG2P1 and DG2P2, SDS-PAGE)
pH optimum: 7.5 (assay at)
Cloning: in vitro transcription of DG2P1 and DG2P2, and DG1 by RT-PCR of cDNAs from tubule cells, targeted expression of DG2P1 and DG2P2, and DG1 in malpigian tubule using the UAS/GAL4 system, differential localization of all 3 enzyme forms in transgenic flies
Names used: CGK; DG2P1; DG2P2

Li, Z.; Zhang, G.; Marjanovic, J.A.; Ruan, C.; Du, X. A platelet secretion pathway mediated by cGMP-dependent protein kinase (2004), J. Biol. Chem., 279, 42469-42475.
Organisms: Homo sapiens, Mus musculus
Natural substrates and products: the enzyme mediates an exocytosis pathway via glycoprotein Ib-IX, and an aggregation-dependent platelet secretion pathway important for amplifying platelet activation, in stabilizing thrombi, and in arteriosclerosis and vascular remodeling, signaling mechanism activating the enzyme, overview [Mus musculus, Homo sapiens]
Cofactors: ATP [Mus musculus, Homo sapiens]
Metals and ions: Mg2+ [Mus musculus, Homo sapiens]
Activators (+): cGMP [Mus musculus, Homo sapiens]
Inhibitors (-): KT5823 [Homo sapiens, Mus musculus]; inhibition of PKG affects platelet secretion, platelet aggregation, and Ca2+ mobilization [Homo sapiens]; Rp-8-Br-PET-cGMPS [Homo sapiens, Mus musculus]; Rp-8-pCPT-cGMP (Rp-i.e. 8-(4-chlorophenylthio)guanosine 3',5'-cyclic monophosphate) [Homo sapiens]; Rp-pCPT-cGMPS [Mus musculus]
Source tissue: blood platelet [Mus musculus, Homo sapiens]
Variants: construction of PKGI knockout mutant mice, phenotype analysis, platelet secretion, platelet aggregation, and Ca2+ mobilization are affected [Mus musculus]
Names used: PKG [Homo sapiens]; PKGI [Mus musculus]

Yamamoto, T.; Suzuki, N. Expression and function of cGMP-dependent protein kinase type I during medaka fish embryogenesis (2005), J. Biol. Chem., 280, 16979-16986.
Organisms: Oryzias latipes
Protein: cGK I beta (Q75PY3), cGK I alpha (Q75PY4) (cGK I beta (Q75PY3): PKG Ibeta; makada fish, enzyme form PKG I in two iszymes alpha and beta; cGK I alpha (Q75PY4): PKG Ialpha; makada fish, enzyme form PKG I in two iszymes alpha and beta)
Activators (+): cGMP (dependent on)
Inhibitors (-): KT5823 (PKG inhibitor; PKG inhibitor)
Source tissue: auditory vesicle (embryonal, high expression of isozyme PKGIbeta); embryo (expression of both PKGIalpha and PKGIbeta after late gastrula stage); gill arch (embryonal, high expression of isozyme PKGIalpha); spinal cord (embryonal, high expression of isozyme PKGIalpha)
Variants: injection of PKG-Ialpha-specific antisense or overexpression constructs into two-cell stage embryos causes severe abnormalities in the developing embryos, phenotypes, overview; injection of PKG-Ibeta-specific antisense or overexpression constructs into two-cell stage embryos causes severe abnormalities in the developing embryos, phenotypes, overview
Cloning: DNA sequence determination and analysis, expression in NG108-15 hybrid cells constructed of mouseneuroblastoma cell line N18TG-2 and rat glioma cell line C6BU-1
Names used: PKG I

Zhao, X.; Zhuang, S.; Chen, Y.; Boss, G.R.; Pilz, R.B. Cyclic GMP-dependent protein kinase regulates CCAAT enhancer-binding protein beta functions through inhibition of glycogen synthase kinase-3 (2005), J. Biol. Chem., 280, 32683-32692.
Organisms: Rattus norvegicus
Natural substrates and products: ATP + glycogen synthase kinase-3 -> ADP + phosphorylated glycogen synthase kinase 3 (phosphorylation at Ser9 by PKGI and PKGII inhibiting the glycogen synthase kinase-3 inducing dephosphorylation of C/EBPbeta, i.e. the CCAAT enhancer-binding protein beta, important in regulation of gene expression during cell proliferation, differentiation, and apoptosis); cyclic GMP-dependent protein kinase regulates CCAAT enhancer-binding protein beta functions through inhibition of glycogen synthase kinase-3
Substrates and products: ATP + glycogen synthase kinase3 -> ADP + phosphorylated glycogen synthase kinase 3 (phosphorylation at Ser9 by PKGI and PKGII inhibiting the glycogen synthase kinase-3, substrate phosphorylation site mapping)
Cofactors: ATP
Activators (+): cGMP (activates both PKGI and PKGII)
Source tissue: osteoblast; UMR-106 cell (primary psteoblast cells)
Cloning: expression of PKGI and PKGII in UMR106 cells, PKGI expression enhances the glycosynthase kinase-3 phosphorylation to a greater extent than PKGII
Names used: PKG; PKGI; PKGII

Richie-Jannetta, R.; Busch, J.L.; Higgins, K.A.; Corbin, J.D.; Francis, S.H. Isolated regulatory domains of cGMP-dependent protein kinase Ialpha and Ibeta retain dimerization and native cGMP-binding properties, and undergo isoform-specific conformational changes (2006), J. Biol. Chem., 281, 6977-6984.
Organisms: Homo sapiens
Protein: two isozymes of PKGI, PKGIalpha and Ibeta
Cofactors: ATP
Metals and ions: Mg2+
Activators (+): cGMP (two allosteric binding sites in the regulatory domains in PKGI isozymes, structure and mechanism, enzyme elongation by cGMP binding ehich induces conformational changes, overview)
Inhibitors (-): PKGI contains autoinhibitory subdomains in the regulatory domains and two allosteric cGMP-binding sites of isozymes alpha and beta
KM: cGMP binding kinetics for recombinant regulatory domains of PKGI isozymes
Subunits: dimer (2 * 40000, about, recombinant PKGIalpha DELTA349-670, sequence calculation, 2 * 41000, about, recombinant PKGIbeta DELTA364-685, sequence calculation); dimerization of isozymes PKGIalpha and Ibeta, each subunit contains a regulatory R domain and a catalytic C domain
Molecular weight: 40000 Da (2 * 40000, about, recombinant PKGIalpha DELTA349-670, sequence calculation, 2 * 41000, about, recombinant PKGIbeta DELTA364-685, sequence calculation); 41000 Da (2 * 40000, about, recombinant PKGIalpha DELTA349-670, sequence calculation, 2 * 41000, about, recombinant PKGIbeta DELTA364-685, sequence calculation); 91000 Da (recombinant PKGIalpha DELTA349-670, sucrose density gradient centrifugation); 99000 Da (recombinant PKGIbeta DELTA364-685, sucrose density gradient centrifugation)
Cloning: expression of PKGIalpha DELTA349-670 and PKGIbeta DELTA364-685 consisting of the regulatory domains in Spodoptera frugiperda Sf9 cells using the baculovirus infection system
Purification: recombinant PKGIalpha DELTA349-670 and PKGIbeta DELTA364-685 from Sf9 insect cells by 8-aminohexylamino-cAMP affinity chromatography and gel filtration
Names used: cGMP-dependent protein kinase I; PKGI

Christensen, E.N.; Mendelsohn, M.E. Cyclic GMP-dependent protein kinase Ialpha inhibits thrombin receptor-mediated calcium mobilization in vascular smooth muscle cells (2006), J. Biol. Chem., 281, 8409-8416.
Organisms: Homo sapiens
Natural substrates and products: cGMP-activated PKGIalpha inhibits thrombin receptor-mediated Ca2+ mobilization in vascular smooth muscle cells, cGMP-activated PKGIbeta causes inhibition in vitro but has nearly no effect in vivo, the thrombin receptor is activated by thrombin receptor activating peptide TRAP, or lysophosphatidic acid, or U4, overview
Activators (+): 8-bromo-cGMP; cGMP (dependent on); NO activates the enzyme via increased cGMP level leading to vascular relaxation
Source tissue: aorta; artery; Co-403 cell (artery smooth muscle cell line); smooth muscle cell (vascular)
Cloning: stable expression of PKGIalpha and PKGIbeta in CHO-K1 cells, overexpression of PKGIalpha and PKGIbeta in Co403 cells by adenoviral infection, only expression of PKGIalpha after treatment with 8-bromo-cGMP leads to inhibition of thrombin receptor-mediated Ca2+ mobilization

West, G.A.; Meno, J.R.; Nguyen, T.S.; Ngai, A.C.; Simard, J.M.; Winn, H.R. cGMP-dependent and not cAMP-dependent kinase is required for adenosine-induced dilation of intracerebral arterioles (2003), J. Cardiovasc. Pharmacol., 41, 444-451.
Organisms: Rattus norvegicus
Protein: male sprague-dawley rats
Natural substrates and products: the enzyme is required for adenosine-induced dilation of intracerebral arterioles and thus in regulation of cerebral blood flow, mechanism
Cofactors: ATP
Activators (+): 8-Br-cGMP (selective for PKG); adenosine (adenosine-induced vasodilation in cerebral microvessesls involves cGMP and cGMP-dependent protein kinase); cGMP (selective for PKG); cgs-21680; sodium nitroprusside (i.e. SNP, selective for PKG); Sp-8-pCPT-cGMPS (cyclic guanosine monophosphate-dependent protein kinase activator, selective for PKG)
Inhibitors (-): 1H-[1,2,4]oxadiazolo-[4,3-a]quinoxalin-1-one; N-[2-(methylamino)ethyl]-5-isoquinolinesulfonamide; Rp-8-pCTP-cGMPS (selective for PKG)
Specific activity: activity in vasodilation of arterioles measured in passive diameter
Source tissue: arteriole (cerebral, microvascular, isolated from cortical vessels)
pH optimum: 6.8-7.6 (assay at, study of pH responsiveness of asteriole enzymes in vivo)
Temperature optimum: 37 °C (in vivo assay at)
Names used: PKG